Pathway: adenosylcobalamin biosynthesis
Organism: Brucella melitensis biotype 1 (strain ATCC 23456 / CCUG 17765 / NCTC 10094 / 16M)

Class: Cofactor biosynthesis

Member: Cobalamin biosynthesis protein CobD, gene cobD (BMEI0707), UniProt Q8YHT9
  Location: Cell membrane; Multi-pass membrane protein
  Function: Converts cobyric acid to cobinamide by the addition of aminopropanol on the F carboxylic group.
  Evidence for the pathway: by sequence model
Member: Cobyric acid synthase, gene cobQ (BMEI0690), UniProt Q8YHV6
  Function: Catalyzes amidations at positions B, D, E, and G on adenosylcobyrinic A,C-diamide. NH(2) groups are provided by glutamine, and one molecule of ATP is hydrogenolyzed for each amidation.
  Evidence for the pathway: by sequence model

Sub-pathway: cob(II)yrinate a,c-diamide from precorrin-2 (aerobic route)
Step 9 of 10: Hydrogenobyrinate a,c-diamide synthase, gene cobB (BMEI0705), UniProt Q8YHU1, EC 6.3.5.9
  hydrogenobyrinate + 2 L-glutamine + 2 ATP + 2 H2O = hydrogenobyrinate a,c-diamide + 2 L-glutamate + 2 ADP + 2 phosphate + 2 H(+) [RHEA:12544]
  Cofactors: Mg(2+)
  Evidence for the pathway: by sequence model

Sub-pathway: cob(II)yrinate a,c-diamide from sirohydrochlorin (anaerobic route)
Step 6 of 10: Cobalt-precorrin-5B C(1)-methyltransferase, gene cbiD (BMEI0703), UniProt Q8YHU3, EC 2.1.1.195
  Co-precorrin-5B + S-adenosyl-L-methionine = Co-precorrin-6A + S-adenosyl-L-homocysteine [RHEA:26285]
  Function: Catalyzes the methylation of C-1 in cobalt-precorrin-5B to form cobalt-precorrin-6A.
  Evidence for the pathway: by sequence model

Sub-pathway: adenosylcobalamin from cob(II)yrinate a,c-diamide
Step 7 of 7: Adenosylcobinamide-GDP ribazoletransferase, gene cobS (BMEI1100), UniProt Q8YGQ8, EC 2.7.8.26
  alpha-ribazole + adenosylcob(III)inamide-GDP = adenosylcob(III)alamin + GMP + H(+) [RHEA:16049]
  alpha-ribazole 5'-phosphate + adenosylcob(III)inamide-GDP = adenosylcob(III)alamin 5'-phosphate + GMP + H(+) [RHEA:23560]
  Cofactors: Mg(2+)
  Location: Cell inner membrane; Multi-pass membrane protein
  Function: Joins adenosylcobinamide-GDP and alpha-ribazole to generate adenosylcobalamin (Ado-cobalamin). Also synthesizes adenosylcobalamin 5'-phosphate from adenosylcobinamide-GDP and alpha-ribazole 5'-phosphate.
  Evidence for the pathway: by sequence model
